Enzyme: Prkd1
Organism: Rattus norvegicus
Source: iPTMnet
Note: the organism is that of the substrates

Substrates (phosphorylation sites) (2):
- Kidins220 (kinase D-interacting substrate 220): S918 (SIGNOR); PMID 10998417
- Prkd1 (protein kinase D1): S916 (UniProt); PMID 15145937
